Metabolic Strategies for Inhibiting Cancer Development
Metabolic Strategies for Inhibiting Cancer Development. Philippe Icard, et al. Adv Nutr. 2021 Jul;12(4):1461-1480. PMC8321873, F2

The metabolism of cancer cells relying on the Warburg effect. Cancer cell metabolism is supported by glycolysis, glutaminolysis, and/or FAO. Glycolysis is enhanced: PFK1 is promoted by F2,6P produced by PFKFB3. Dimeric embryonic PKM2 creates a bottleneck at the end of glycolysis promoting branched pathway activities: PPP provides R5P for nucleotide synthesis, the DHAP pathway provides G3P for triglyceride synthesis, and SGFMP sustains protein and glutathione synthesis, as well as one-carbon metabolism required for methylation processes (in particular of epigenome and genome), and for polyamine formation. The Warburg effect is related to PDH inhibition by PDK1, a process stimulated by HIF1 and AKT. Lactate produced by LDH5 is expulsed by MCT4. Due to PDH inactivation, acetyl-CoA is produced by FAO or derives from oxidation of AKGα, which enters the Krebs cycle (also named the TCA cycle). Cytosolic citrate derives from mitochondrial export or from carboxylation of AKG deriving from glutaminolysis. ACLY transforms citrate into OAA and acetyl-CoA. Acetyl-CoA sustains lipid synthesis and histone acetylation while OAA sustains aspartate synthesis or pyruvate and lactate formation. Glycolysis is green, PPP is blue, amino acid synthesis is purple, lipid and hormone pathways are orange, and the glutamine pathway is gray. ACLY, ATP citrate lyase; AKG, α-ketoglutarate; Akt, protein kinase B; DHAP, dihydroxyacetone phosphate; FA, fatty acids; FAO, fatty acid β-oxidation; F6P, fructose 6-phosphate; F1,6P, fructose-1,6-bisphosphate; F2,6BP, fructose-2,6-biphosphate; G, glucose; G6P, glucose 6-phosphate; GA3P, glyceraldehyde 3-phosphate; GLS1, glutaminase 1; GLUT1, membrane glucose transporter 1; Glycerol-3P, glycerol-3-phosphate; HIF1α, hypoxia inducible factor 1 alpha; HK, hexokinase; HMG-CoA, 3-hydroxy-3-methylglutaryl-CoA; LDH5, lactate dehydrogenase 5; MCT, monocarboxylate transporter; NADPH,H+, nicotinamide adenine dinucleotide phosphate; OAA, oxaloacetate; PDH, pyruvate dehydrogenase; PDK1, pyruvate dehydrogenase kinase 1; PEP, phosphoenolpyruvate; PFK1, phosphofructokinase 1; PFKFB3, 6-phosphofructo-2-kinase/fructose-2,6-biphosphatase 3; PGK1, phosphoglycerate kinase 1; PK, pyruvate kinase; PKM2, embryonic pyruvate kinase; PPP, pentose phosphate pathway; R5P, ribose 5-phosphate; SGFMP, serine-glycine-folate-methionine pathway; TCA, tricarboxylic acid; TPI, triosephosphate isomerase; 2-PG, 2 phosphoglycerate; 3-PG, 3 phosphoglycerate; 1,3-BPG, 1,3-bisphosphogylcerate.

Possible Homo sapiens genes, matched automatically to the figure's text: F2, PGK1, PKM, AIP, ACLY
